Automatic matches of the figure's words to Homo sapiens gene names (unchecked): A2ML1, GABPA, NFE2L2, IL6, HMOX1, IL1A, IL1B, TNF, CCL2, HK2, KCNA5, KIF2A, KLK2, HOOK2

Caption: Mechanism diagram of allicin inhibiting oxidative stress, inflammation and apoptosis. Allicin promoted nuclear translocation of Nrf2 and the expression of HO-1, followed by reducing the levels of IL-1β, IL-6, TNF-α, MCP-1, ROS and MDA. Allicin inhibited the release of cytochrome C from mitochondria to cytoplasm and restored mitochondrial dysfunction. Allicin also inhibited cell apoptosis. In conclusion, allicin inhibits inflammation, oxidative stress and cell apoptosis through Nrf2/HO-1 signaling pathway in sepsis-induced AKI
Paper: Allicin ameliorates sepsis-induced acute kidney injury through Nrf2/HO-1 signaling pathway. Xiao-Jun Li, et al. J Nat Med. 2023 Sep 5;78(1):NA. PMC10764392, F8
Pathway figure: Mechanism diagram of allicin inhibiting oxidative stress, inflammation and apoptosis
